Netrin-1 repulsive signaling
KEGG network element N01941, Homo sapiens
Type: Reference

[Definition]
NTN1 == (UNC5+DCC) -> PTPN11

[Steps]
1) NTN1 forms a complex with (UNC5+DCC) ((UNC5A, UNC5B, UNC5C, UNC5D)+DCC).
2) (UNC5+DCC) activates PTPN11.

[Genes]
NTN1; netrin 1 (GeneID 9423)
UNC5A; unc-5 netrin receptor A (GeneID 90249)
UNC5B; unc-5 netrin receptor B (GeneID 219699)
UNC5C; unc-5 netrin receptor C (GeneID 8633)
UNC5D; unc-5 netrin receptor D (GeneID 137970)
DCC; DCC netrin 1 receptor (GeneID 1630)
PTPN11; protein tyrosine phosphatase non-receptor type 11 (GeneID 5781)

[Network maps]
IgSF CAM signaling (nt06546)

[Pathways]
IGSF CAM signaling (hsa04517)

[References]
Dun XP and Parkinson DB. Role of Netrin-1 Signaling in Nerve Regeneration. Int J Mol Sci 18:ijms18030491 (2017) doi:10.3390/ijms18030491
Bradford D et al. Netrin-1: diversity in development. Int J Biochem Cell Biol 41:487-93 (2009) doi:10.1016/j.biocel.2008.03.014
Lai Wing Sun K et al. Netrins: versatile extracellular cues with diverse functions. Development 138:2153-69 (2011) doi:10.1242/dev.044529
Boyer NP and Gupton SL. Revisiting Netrin-1: One Who Guides (Axons). Front Cell Neurosci 12:221 (2018) doi:10.3389/fncel.2018.00221
